Reaction: PMF [side 1] + siroheme [side 1] = PMF [side 2] + siroheme [side 2]
Mass and charge balanced. Transport between compartments.
Compounds:
- PMF (MNXM01; mnx:PMF), H, charge 1, SMILES [H+]
- siroheme (MNXM1104857; chebi:60052), C42H36FeN4O16, charge -8, SMILES C[C@@]1(CC(=O)[O-])C2=CC3=[N+]4C(=CC5=C(CCC(=O)[O-])C(CC(=O)[O-])=C6C=C7[C@@H](CCC(=O)[O-])[C@](C)(CC(=O)[O-])C8=[N+]7[Fe-2]4(N2C(=C8)[C@H]1CCC(=O)[O-])N56)C(CCC(=O)[O-])=C3CC(=O)[O-]

The same reaction in each source database:
- ModelSEED: H+ [outside] + Siroheme [outside] = H+ [inside] + Siroheme [inside]

Names: TRANS-RXNAVI-27033.ce.brachyexp.SIROHEME_SIROHEME

Source identifiers: ModelSEED rxn29789
MetaNetX MNXR179005
